L-methionine biosynthesis via de novo pathway in Neisseria meningitidis serogroup C (strain 053442)

Class: Amino-acid biosynthesis

Sub-pathway: L-methionine from L-homocysteine (MetE route)
Step 1 of 1: 5-methyltetrahydropteroyltriglutamate--homocysteine methyltransferase, gene metE (NMCC_0887), UniProt A9M4E3, EC 2.1.1.14
  5-methyltetrahydropteroyltri-L-glutamate + L-homocysteine = tetrahydropteroyltri-L-glutamate + L-methionine [RHEA:21196]
  Cofactors: Zn(2+)
  Function: Catalyzes the transfer of a methyl group from 5-methyltetrahydrofolate to homocysteine resulting in methionine formation.
  Evidence for the pathway: by sequence model
